# Alpha-(1,6)-fucosyltransferase (gene FUT8, UniProt Q9BYC5, HMDBP05922, locus 14q24.3); also called Fucosyltransferase 8, GDP-L-Fuc:N-acetyl-beta-D-glucosaminide alpha1,6-fucosyltransferase, GDP-fucose--glycoprotein fucosyltransferase, Glycoprotein 6-alpha-L-fucosyltransferase, alpha1-6FucT

Organism: Homo sapiens
Type: enzyme
EC: 2.4.1.68
Location: Single-pass type II membrane protein; Golgi apparatus; Golgi stack membrane
General function: Involved in glycoprotein 6-alpha-L-fucosyltransferase activity
Specific function: Catalyzes the addition of fucose in alpha 1-6 linkage to the first GlcNAc residue, next to the peptide chains in N-glycans.

## Reactions
GDP-L-fucose + N(4)-(N-acetyl-beta-D-glucosaminyl-(1->2)-alpha-D-mannosyl-(1->3)-(N-acetyl-beta-D-glucosaminyl-(1->2)-alpha-D-mannosyl-(1->6))-beta-D-mannosyl-(1->4)-N-acetyl-beta-D-glucosaminyl-(1->4)-N-acetyl-beta-D-glucosaminyl)asparagine = Guanosine diphosphate + N(4)-(N-acetyl-beta-D-glucosaminyl-(1->2)-alpha-D-mannosyl-(1->3)-(N-acetyl-beta-D-glucosaminyl-(1->2)-alpha-D-mannosyl-(1->6))-beta-D-mannosyl-(1->4)-N-acetyl-beta-D-glucosaminyl-(1->4)-(alpha-L-fucosyl-(1->6))-N-acetyl-beta-D-glucosaminyl)asparagine (experimental data)
GDP-L-fucose+ = GDP+ (experimental data; R05988)
GDP-L-fucose+ = GDP+ (experimental data; R09319)

## Pathways
Glycosaminoglycan biosynthesis - keratan sulfate (map00533); N-Glycan biosynthesis (map00510); protein glycosylation; Transcriptional misregulation in cancer (map05202)

## Associated metabolites
Guanosine diphosphate; GDP-L-fucose

## Gene Ontology
Biological process: in utero embryonic development; protein N-linked glycosylation via asparagine; post-translational protein modification; oligosaccharide biosynthetic process; respiratory gaseous exchange; transforming growth factor beta receptor signaling pathway; L-fucose catabolic process; cell migration; integrin-mediated signaling pathway; N-glycan processing; protein glycosylation in Golgi; receptor metabolic process
Cellular component: integral to membrane; Golgi cisterna membrane; Golgi membrane
Component: golgi membrane; golgi cisterna membrane; membrane part; integral to membrane; intrinsic to membrane; organelle membrane; membrane; cell part
Function: glycoprotein 6-alpha-l-fucosyltransferase activity; fucosyltransferase activity; transferase activity, transferring hexosyl groups; catalytic activity; transferase activity; alpha(1,6)-fucosyltransferase activity; transferase activity, transferring glycosyl groups
Molecular function: glycoprotein 6-alpha-L-fucosyltransferase activity
Process: metabolic process; macromolecule metabolic process; macromolecule modification; protein modification process; protein amino acid glycosylation; protein amino acid glycosylation in golgi

## References
PMID 9133635, PMID 10814706, PMID 10764839